Organism: Pseudomonas aeruginosa PAO1
Location: Cytoplasmic Membrane
General function: protein transport, protein targeting, intracellular protein transport, protein secretion
Specific function: P-P-bond-hydrolysis-driven protein transmembrane transporter activity

Protein: secretion protein SecE (secE, PA4276); also called prlG